Reaction: UDP + alpha,alpha-trehalose + H(+) + phosphate = UDP-alpha-D-glucose + D-glucose 6-phosphate + H2O
Mass and charge balanced.
Compounds:
- UDP (MNXM1102128; chebi:58223), C9H11N2O12P2, charge -3, SMILES O=C1C=CN([C@@H]2O[C@H](COP(=O)([O-])OP(=O)([O-])[O-])[C@@H](O)[C@H]2O)C(=O)N1
- alpha,alpha-trehalose (MNXM1364185; chebi:16551), C12H22O11, charge 0, SMILES OC[C@H]1O[C@H](O[C@H]2O[C@H](CO)[C@@H](O)[C@H](O)[C@H]2O)[C@H](O)[C@@H](O)[C@@H]1O
- H(+) (MNXM1; mnx:PROTON), H, charge 1, SMILES [H+]
- phosphate (MNXM9; chebi:43474), HO4P, charge -2, SMILES [H]OP(=O)([O-])[O-]
- UDP-alpha-D-glucose (MNXM1364019; chebi:58885), C15H22N2O17P2, charge -2, SMILES O=C1C=CN([C@@H]2O[C@H](COP(=O)([O-])OP(=O)([O-])O[C@H]3O[C@H](CO)[C@@H](O)[C@H](O)[C@H]3O)[C@@H](O)[C@H]2O)C(=O)N1
- D-glucose 6-phosphate (MNXM1364111; chebi:61548), C6H11O9P, charge -2, SMILES O=P([O-])([O-])OC[C@H]1OC(O)[C@H](O)[C@@H](O)[C@@H]1O
- H2O (WATER; mnx:WATER), H2O, charge 0, SMILES [H]O[H]

The same reaction in each source database:
- BiGG: H+ + Phosphate + Trehalose + UDP C9H11N2O12P2 = D-Glucose 6-phosphate + H2O H2O + UDPglucose

Names: Trehalose-6-phosphate synthase/phosphatase

Source identifiers: BiGG TRE6PSP_c
MetaNetX MNXR163029
